PRPH2
Organism: Homo sapiens
Identifier: P23942
Protein name: Peripherin-2

Regulation collected from pathway and interaction resources:
AR (Androgen receptor) induces transcription of PRPH2 [ExTRI, HTRIdb; PMID 18340645, 20610535]
Binding partners, no direction known: ROM1 [HINT, HPRD; PMID 10681511, 11641407, 36351012]

Intercellular roles and location: adhesion, cell adhesion, cell surface, extracellular, intracellular, plasma membrane transmembrane, receptor, transmembrane